The noncanonical NFKB pathway
The noncanonical NF-κB pathway. Shao-Cong Sun. Immunol Rev. ;246(1):125-140. PMC3313452, F4

(A) Under normal conditions, de novo synthesized NIK is immediately bound by TRAF3 and recruited to the TRAF-cIAP E3 ubiquitin ligase complex via TRAF3-TRAF2 dimerization. cIAP1/2 catalyzes K48 ubiquitination of NIK, targeting NIK for degradation in the proteasome. The continuous degradation of NIK prevents NIK accumulation or activation of noncanonical NF-κB signaling. (B) Ligand engagement of the noncanonical NF-κB-stimulatory receptors induces recruitment of the TRAF-cIAP E3 components to the receptor complex. Probably due to its aggregation, TRAF2 becomes activated and mediates K63 ubiquitination of cIAP1/2, a modification that stimulates the K48-specific E3 activity of cIAP1/2. cIAP1/2 then conjugates K48 polyubiquitin chains to TRAF3, resulting in TRAF3 degradation. In the absence of TRAF3, the de novo synthesized NIK is stabilized and accumulated to higher levels; this allows NIK to induce IKKα-dependent p100 phosphorylation and ubiquitination, leading to the nuclear translocation of the generated RelB/p52 heterodimer.

Candidate Homo sapiens genes, from OCR of the figure and alias matching: TRAF3, TRAF2, RELB
